# HAT2 regulon

Organism: Saccharomyces cerevisiae S288c
Source: YEASTRACT+
Targets: 489 genes: 0 with DNA binding evidence, 489 with expression evidence, 0 with both
Sign: positive means that the factor raises the gene's expression

Microarray analysis - WT vs TF Deletion (indirect evidence; Reimand 2010, PMID 20385592). Strain BY4741; S288C; R1158. Condition: Standard YPD conditions Dataset ewxtracted from The Longhorn Array Database (LAD). Transcription factor gene deletion. Genes positively regulated (332):
TEF2, ADH5, GDT1, PGI1, YBR197C, TSC10, SSH1, HMLALPHA1, APA1, FUS1, LEU2, NFS1, DCC1, ILV6, PGS1, ADY2, PGK1, YCR013C, MATALPHA1, YCR041W, THR4, YIH1, SOL2, PTC6, GGC1,
NUS1, VCX1, PCL2, SLM3, RMD1, RPL4B, SED1, ILT1, GIS1, SWF1, MTC5, SSY1, YDR187C, NUP42, HEM1, LYS4, EXG2, YDR262W, RNH202, MRX10, SWA2, YDR338C, MRP20, YDR426C, PCM1,
GLY1, MMS21, PMI40, YND1, GLN3, OXA1, YFL067W, SAD1, YFR006W, FAR7, CSS2, DUG1, HAP2, VRG4, SIP2, YGL199C, YIP4, YGL193C, FLC3, RMD9, ARC1, VPS73, MF(ALPHA)2, MPS2, YGL072C,
HOP2, PEX31, RME1, COX18, TWF1, TPC1, SHY1, MEP1, ASN2, YGR137W, GTO1, CYS4, PTI1, RTS3, TYS1, TDH3, ZPR1, RPS0A, YHB1, ENO1, HUA1, SLH1, SCW4, BGL2, ZUO1,
MUP3, GUT1, YLF2, MRP4, ECM12, THR1, VMA16, DMA1, EPT1, CHS7, DSE2, ENO2, GND1, GPI16, ERG9, RPN10, YHR210C, PAU14, YIL174W, RRD1, PAN6, POR2, SLM1, YIL102C, AVT7,
CAB2, DFG10, PKP1, RPL2B, YIA6, YIR016W, DAL1, LYS1, YJL213W, OPT1, HSP150, CIS3, RPE1, YJL119C, PHS1, SAG1, TDH2, TAH11, TDA4, STE24, RPS4A, BAT2, YJR149W, HXT16, MCH2,
EMC3, STE3, YKL177W, PIR1, PIR3, YKL162C-A, YKL147C, AVT3, RMA1, YKL115C, MTC2, MDH1, TEF4, FBA1, IXR1, SWD2, YKR012C, PRY2, IRS4, UTH1, SHB17, UIP5, NAP1, SIS2, PSR1,
ADE16, AFB1, YLR041W, ERG3, FRS1, GAA1, ALT1, ICT1, YLR101C, SAM1, ATG38, CTS1, GSP1, YLR302C, MET17, MID2, YLR339C, RPP0, TAL1, ELO3, YLR374C, CSR1, CTR3, IMD3, MRPL4,
YLR460C, ERG13, PGA3, VAN1, DAT1, CTK3, RPM2, TUB1, CMP2, IMD4, CYB2, PLB2, MCM1, AAC1, SEC14, ISF1, ADH3, REC114, RIM11, MRPS8, EAR1, YMR181C, DSK2, ADH2, ELP6,
ERR3, KRE1, STB1, MCK1, TOS6, RIM21, PRM1, ALP1, VPS75, ELA1, YNL190W, YNL179C, TDA7, YNL115C, EOS1, SUN4, YNL057W, POR1, LAP2, PUB1, SEC12, SOL1, ARC35, YNR042W, AGA1,
LYS9, BDS1, MDY2, ADH1, DSC2, TOS7, SLG1, TIR2, HMS1, AKR2, YOR055W, RPL3, MSA1, LPX1, MCA1, MCT1, WTM2, HES1, SRL1, YOR248W, YOR292C, PMT3, PYK2, MEK1, YOR376W,
RDR1, FEX1, ERR1, ERR2, YPL251W, YPL247C, RBD2, PCL8, MF(ALPHA)1, UIP4, SVS1, BEM4, PXA1, YPL113C, CQD1, MSY1, SSU1, RLM1, GPI2, HTC1, RGL1, TIM50, LGE1, DIG1, CAM1,
PHO85, CMR3, YPR027C, MSF1, SMK1, GLD1, ERV46, CDC19, FUN26, TPD3, SYN8, CYS3, YAR061W, YAR062W, YAR064W, YAR068W, YAR075W, BNA4, ALG3, HEK2, DSF2, IPP1, RPL4A, TIP1, TAX4,
IKS1, TDH1, LYS20, YIL171W, LYS21, YAL069W, YIL082W

Microarray analysis - WT vs TF Deletion (indirect evidence; Reimand 2010, PMID 20385592). Strain BY4741; S288C; R1158. Condition: Standard YPD conditions Dataset ewxtracted from The Longhorn Array Database (LAD). Transcription factor gene deletion. Genes negatively regulated (157):
HSL7, GPX2, MRPL37, GID7, GRX1, MXR2, HMRA1, YCR097W-A, CDC13, DTD1, YDL211C, RPL35A, RPL41A, INH1, YDL163W, RPL35B, RPL41B, RPP1A, RPS29B, YDL057W, PRP11, YDR053W, EMC10, SSS1, ECM18,
YDR203W, TIM11, LSM6, YDR396W, THI74, YDR442W, MFA1, RPL27B, LCD1, QCR7, DSF1, MNN1, SEC3, SBH2, CAJ1, JHD1, ALD5, YER097W, RPS26B, ZNF1, YFL051C, STE2, BUD27, RPL29, RTF1,
YGL118C, AGA2, RPL24A, LEU1, PRP18, ACB1, GID10, YGR115C, RPS23A, RPL24B, TRX2, PXR1, TIM10, RPL27A, RPS27B, VMA10, CUP1-1, NOP10, HXT4, RPL42B, RPC10, BAT1, SNP1, EMC5, BAR1,
DJP1, BUD19, INO1, MDV1, CHS6, BBC1, MPS3, MPP10, MNN14, GRR1, BUD4, RPL43B, IBA57, TIM8, URA1, STE6, CBT1, ELF1, OAC1, RPS21A, TFA2, GTT2, RIX7, PSR2, TRX1,
FCF2, RPL37A, YKE2, RPS30A, GAS2, YLR349W, RPS29A, URA4, RPN13, ATP18, HUG1, SPC2, MOT3, RPL36A, RPS10B, TIF11, SUI1, VID27, RPL42A, GIM3, YNL150W, PGA2, YNL146W, TOM7, SNI445,
HHF2, NOP8, RIB4, RPL25, MDH2, HSP10, TOM6, EFT1, RPS30B, RPB10, YOR225W, ISU2, PUS7, TMA16, RDL1, YPK9, RPS10A, CIR2, GDH1, IQG1, APL5, CWC27, YPL044C, SRP54, CLB5,
DPM1, POP5, YBL062W, YBL028C, POP8, ECM15, HHF1

Systematic name: YEL056W
Product: Hat2p
